Relations of Homo sapiens TAGLN in PhosphoSitePlus, through Pathway Commons

TAGLN has its phosphorylation controlled by PRKCA [PMID 11053353, 17123483, 18212344, 20166139, 21406692, 21712546 and 9 more].